2-Deoxy-4-epi-scyllo-inosose
KEGG compound C23031

## Reactions
- D-Mannose 6-phosphate <=> 2-Deoxy-4-epi-scyllo-inosose + Orthophosphate (R13490, EC 4.2.3.230)
